Regulon: PDR1 regulon
Organism: Saccharomyces cerevisiae S288c
Source: YEASTRACT+ (part 5 of 6)
Targets: 6108 genes: 541 with DNA binding evidence, 6076 with expression evidence, 509 with both
Sign: positive means that the factor raises the gene's expression
Systematic name: YGL013C
Product: drug-responsive transcription factor PDR1

PRM8, YGL052W, RPT6, ALG13, RIM8, RNA15, YGL039W, MIG1, TRP5, MPO1, BRP1, PEX31, PRP18, STF2, NMA2, YGR011W, MCY1, YGR016W, UGA1, THG1, CAX4, KSS1, YGR045C, TAM41, TFC4,
UFD1, FMP48, COX18, VHT1, YGR067C, YGR069W, ROM1, ENV11, PRP38, PEX8, TWF1, RPL11B, PRP31, TPC1, ESP1, TEL2, MDR1, PCP1, CLD1, YGR111W, MEP1, YGR122C-A, YGR126W, PHB1, YGR137W,
ECL1, GPC1, YGR164W, RBG2, OKP1, RNR4, UBR1, TFG1, BUB1, HIP1, SNG1, TDA10, TOS2, HSV2, AMA1, NAS6, PHO81, SPG1, SOL4, MGA1, PUP2, GND2, MTM1, TNA1, SLH1,
EFG1, TAF1, YOR1, IMA1, COS6, YHL050C, ARN2, ARN1, YHL037C, SBP1, WSC4, AIM17, YHL017W, ETP1, VPS29, YSC84, RPS27B, RPN1, YHI9, SLT2, PUT2, MSC7, FSH1, YHR049C-A, CPR2,
HTD2, PPE1, NMD2, SAE3, HXT1, YHR095W, SFB3, BIG1, SBE22, CTM1, YHR112C, DMA1, YHS7, YHR130C, IGO2, SPL2, YHR139C-A, CHS7, SPO12, TDA11, SOL3, FMO1, IKI1, MDM31, NVJ1,
IMD2, YHR218W, YIL175W, IMA3, CSS1, YIL168W, YIL165C, NIT1, COA1, UBP7, SSL2, REV7, RPL16A, STH1, AYR1, QDR2, SDP1, SGA1, FYV10, PRK1, LYS12, YIL092W, AVT7, SDS3, FIS1,
SNP1, YIL055C, SSM4, YIL028W, YIL025C, ATG45, TIR3, CFD1, YIL001W, IST3, MSL1, STS1, YIR016W, YAP5, YIR020W-A, DCG1, LYS1, NRE1, GTT1, PAU1, REE1, RFA3, TPK1, FAR1, FBP26,
YJL150W, SMT1, ROQ1, YJL127W-A, LSM1, NCA3, PAM16, GSH1, LSB6, CHS6, RNR2, TPH3, OST1, PRE3, TDH2, CAL4, ILV3, RBH2, RAD26, MLO127, URB2, NUP85, NTA1, YAE1, YJR079W,
EMC2, GRR1, BUD4, ECM27, LIH1, CPA2, STE24, STR2, NMD5, YJR142W, URA1, DOA1, TRP3, PEX1, YKT6, MST1, CNB1, HYM1, FAT3, MTR2, STE3, YKL177W, MRPL38, MCD4, APE2,
NNR2, MCR1, SDH1, RPT1, RPC25, MRP8, SSH4, SBA1, YKL115C, APN1, ABF1, YKL107W, SEG2, CWP1, CYT2, MDH1, SMY1, OSI1, YKL070W, MNR2, DEF1, MDM35, CSE4, DCW1, NFU1,
TUL1, PAN3, SWD2, PUT3, CCE1, CAP1, MRP17, MEH1, FOX2, FPT1, YKR012C, YPT52, YKR015C, HEL1, GAP1, UTH1, FMP46, MRS4, KTR2, GPT2, YKR070W, SIS2, NUP133, OMA1, AYT1,
YCT1, RNP1, ATG10, UBI4, RIX7, IRC19, GPI13, SSA2, POM33, YLL020C, PUF3, PSR2, IZH3, SED5, YLR031W, RAD5, TRX1, STU2, YLR046C, ERG3, MEF1, SUL2, IOC2, KIN2, HRT3,
CHA4, ICT1, ERG27, SEN2, REX3, YLR108C, AHP1, YLR111W, YLR126C, APC2, TIS11, DPH6, SPE4, GID11, ASP3-1, YLR162W, SEC10, UPS2, CBF5, YLR177W, YLR179C, PBA1, FRE1, CPR6, YLR225C,
ADY4, YLR230W, VPS34, GPN3, GSY2, HSP60, YPT6, PDR8, BOP2, DCS1, YLR278C, YLR279W, PUT7, SEC72, ECM38, HRI1, MRPL15, TMA10, ORM2, ATG33, ARC18, YLR374C, PSY3, CTF3, REH1,
YLR402W, DUS4, BLS1, VPS36, MAG2, IMD3, GMC2, SST2, YLR460C, PAU4, YLR465C, YRF1-5, MSC1, PGA3, GTR1, YML116W-A, ATR1, CTK3, COQ5, MDM1, CAC2, YML101C-A, PRE8, UFO1, ALO1,
NTE1, HUG1, CYB2, YML053C, RSE1, RRN11, YMD8, RCF1, TSA1, UBX2, YAP1, GLO1, YML003W, YPT7, MVP1, TAF4, ADI1, STB4, CSI1, RSF1, STV1, FET3, SAM37, RNA14, UBX4,
IRC21, YMR082C, SNO1, MTG1, MUB1, LAF1, YMR103C, PGM2, HFD1, YMR114C, ASI1, YMR122C, PKR1, STO1, SAS2, POM152, GID8, RIM11, SIP5, MRPS8, CVM1, CEP3, DDR48, YMR173W-A, PAI3,
YMR187C, SGS1, SPG5, FSH2, FUS2, RNH1, GAD1, GTO3, YMR253C, BUL1, DSK2, ADE4, YMR315W, SNZ2, THI12, MDJ2, KRE1, PHA2, BXI1, CLA4, RIM21, RFC3, MRPL10, BOR1, GOR1,
TOF1, LYP1, PIK1, ORC5, LTO1, RTC4, NRD1, NAR1, YTP1, PDR16, URE2, MGS1, YNL208W, CHS1, KAR1, MRPL19, NPR1, MRPL22, CBK1, ASI2, IGO1, NSG2, MFA2, YNL140C, YNL134C,
CPT1, FAR11, YNL115C, DBP2, INP52, LEU4, TOP2, PMS1, NIS1, RPL9B, ARP5, POR1, BOP3, SAM50, SSN8, PUB1, PBI2, SPO1, SIS1, ARE2, SNF12, MPP6, SEC12, HUB1, SOL1,
MRPS12, DBP6, AGA1, MSO1, LYS9, POP2, BIO3, FRE4, YNR061C, YNR068C, AIF1, COS10, YNR077C, YOL162W, YOL159C-A, HPF1, YOL153C, GRE2, YOL150C, SPT20, HRT1, RPS19A, MCH4, RRI2, MSN1,
PAP2, WSC3, SDD3, COQ3, MSH2, MHF1, PHM7, ATG19, DSC2, GPD2, DDR2, RRT8, LDS2, OPI10, YOL029C, TLG2, CMK2, HRD1, SGT2, ROD1, CIN5, CKB2, DBP5, TMC1, SGT1,
ASE1, LPL1, VPS5, SKI7, WHI5, TCB1, KTR1, INP53, CIM1, GCY1, PFY1, LEO1, RPB2, PDR5, YRR1, RPS28A, YOR169C, DCS2, GAC1, YOR186W, THI72, TOA1, HIS3, PTP2, STE4,
SPR2, STE13, RCN2, ISU2, WTM2, WTM1, ABP140, YOR248W, CLP1, RPT4, RPN8, RIM20, YOR277C, FSH3, RRP36, YOR292C, MBF1, CPA1, PRO2, YOR325W, PDR10, SCD5, YOR333C, TFB6, CIR2,
PDE2, PRE10, YOR366W, GPB1, AMF1, FIT2, FIT3, FRE5, YOR392W, PAU21, PAU22, YPL278C, ATP15, KAR9, DIP5, YPL264C, YPL257W, ATG41, SRP68, YPL238C, SUI3, SSO1, FLC1, YPL216W, CBP3,
THI6, OXR1, APL5, CTI6, OYE3, RRD2, ATG5, YPL142C, MKK2, UME1, YPL113C, GDE1, YPL102C, MSY1, YPL088W, YDC1, GCR1, UBP16, YPL071C, MUK1, YPL068C, TIM50, ALD6, MFM1, LEE1,
KTR6, SSN3, SRL4, SVL3, SMA1, ECM23, ULP1, RET3, NCR1, ULA1, YPR003C, REC8, YPR015C, YME1, CSR2, HTS1, VMA13, TIP41, PUF2, RPL43A, MCM16, TAH18, ATG11, SMK1, SEC8,
ISA2, LTP1, OPY2, TEF1, MDM36, ASR1, PRE2, YTH1, HOB2, YLH47, ANT1, RPS23B, YPR142C, ASN1, YPR147C, URN1, NCA2, RHO1, MET16, NUT2, ARR2, Q0144, COX2, Q0255, YAL056C-A,
AIM2, GCV3, CDC19, FUN19, PSK1, DEP1, CYS3, FUN14, TFC3, ERP1, YAR068W, PKC1, CDC27, YBL071C, UBP13, SHP1, YBL053W, ECM13, FUI1, PRE7, ERD2, RIB1, PIM1, UGA2, FLR1,
YBR012C, GAL10, ETR1, RKM3, RPL4A, EDS1, CHS2, FIG1, QDR3, TCM62, GIP1, ZTA1, REG2, RFS1, PRP6, MRX18, AKL1, YBR062C, BAP2, UBC4, YBR085C-A, RFC5, DPB11, EXO70, TAX4,
ARG2, MPM1, COA3, PEP8, CHM7, NSP1, LOH1, SNX4, TAD2, HCA4, YJL032W, VPS53, YPL276W, FDH2, YBR219C, YCL075W, YDR098C-A, YDR316W-B, LYS20, YER138C, YER137C-A, YER159C-A, YGR027W-A, YHL009W-A, YLR035C-A,
HSK3, YLR410W-A, YML045W, ERI1, YNL284C-A, YNL284C-B, YPR158C-C, YBL101W-B, YDR210C-D, YDR261C-D, YGR161W-A, YHR214C-B, YKR035C

Microarray analysis - WT vs TF Deletion (indirect evidence; Salin 2008, PMID 18627600). Strain BY4742. Condition: Grown in YPD medium at 30 ºC to and A600 of 0.5. Sodium selenite (1 mM) treatment for 80 min. Transcription factor gene deletion. Genes positively regulated (2477):
YAL064W, NHP6B, PBY1, RXT2, YBR096W, VPS15, VID24, IML3, AIM3, CMD1, ALG1, YBR113W, RAD16, LYS2, YBR124W, PTC4, TPS1, VMA2, OPY1, CKS1, YBR138C, IRA1, ARA1, APD1, RPB5,
SLI15, ICS2, CDC28, EXO5, TYR1, POP7, SWD3, YBR178W, DTR1, SMP1, YPC1, YBR184W, YBR190W, RPL21A, AIM4, DER1, MCM7, COS111, LDH1, AME1, MET8, YBP1, ATG12, YBR220C, MCX1,
DAD3, VHC1, ABD1, THI2, VVS1, YBR242W, ALG7, HIS7, SPO23, MRPS5, DUT1, RIB5, POP4, SHG1, YPT10, SLM6, SDH8, BIT2, CHK1, PPS1, YBR277C, SAF1, DUG2, YBR284W, HAB1,
APM3, SNF5, BSD2, PCA1, PHO89, MAL33, PAU24, YCL076W, YCL068C, HMLALPHA2, HMLALPHA1, YCL065W, MRC1, KRR1, PRD1, PEX34, SPB1, APA1, MGR1, PDI1, YCL042W, GLK1, GID7, SRO9, HIS4,
BIK1, FUS1, FRM2, KCC4, LEU2, ILV6, STP22, LDB16, YCL002C, RER1, YCL001W-B, SAT4, PGK1, RBP95, MAK32, MAK31, HTL1, SLM5, PMP1, RHB1, FEN2, SYP1, RPS14A, PHO87, BUD5,
YCR038W-A, TAF2, BUD23, YCR049C, ARE1, THR4, CTR86, PWP2, TAH1, YCR064C, BUD31, RAD18, CPR4, SSK22, PTC6, SRB8, AHC2, CSM1, YCR087C-A, KIN82, MSH3, CDC39, YCR097W-A, YCR099C, EMA35,
ADH7, RDS1, COS7, HXT15, AAD4, LRG1, GUD1, AIM6, YPD1, GYP7, MFG1, PTP1, HO, WHI4, HBT1, SHR3, YDL211C, GLE1, HEM3, ACK1, MGT1, GGC1, ASF2, YDL196W, RPL35A,
UFD2, YDL185C-A, VMA1, MRX19, AIT1, DLD1, UGA3, SFA1, NRP1, DHH1, YDL159W-A, YDL158C, SAS10, YDL152W, RPC53, LDB17, COP1, BPL1, RPO21, ARF2, RDI1, SRF1, CDC53, RPP1B, VCX1,
PCL2, CDC48, HNT1, YFH1, CYK3, IWR1, YDL109C, QRI7, DUN1, RPN6, YDL094C, SRP14, RAM1, NUR1, YDL086W, RPS16B, RPL13A, MDH3, BRE1, YET3, YDL071C, BDF2, YDL068W, UBC9, RPS29B,
TSR1, PBP4, SLC1, LHP1, KNH1, STP4, SIT4, NPC2, MRP10, FAD1, PRP11, SIR2, YDL041W, BSC1, PUS9, GPR1, DBP10, PRP9, MPS1, YDL026W, TSC13, YDL009C, APC11, RPT2, ATP16,
MCD1, RMD1, NTH1, YRB1, RAD57, YDR010C, SNQ2, YDR015C, DAD1, REG1, CPP3, ENA2, BAP3, HEM12, CDC34, TGL2, UBC5, MAK21, YDR061W, LCB2, RRG1, OCA6, DOS2, DOA4, IPT1,
SNF11, PPH3, PET100, PDC2, RRP8, VTC5, RLI1, YDR094W, YDR095C, MSH6, ARX1, TMS1, ARP10, PDS1, YDR114C, MRPL1, KIN1, YDR124W, FIN1, MRX16, YDR133C, VPS61, RGP1, DOP1, PEX7,
SAN1, SWI5, NUM1, RPA14, HOM2, CSN9, SCC2, PLP1, ATC1, SND1, CCT6, HST4, NUP42, YDR193W, MSS116, CAB5, YDR199W, VPS64, COQ4, MSC2, MSS4, TCP1, UPC2, AHA1, ADR1,
YDR220C, GTB1, HTB1, FMN1, PEX5, TRS23, VHS1, YDR248C, YDR250C, PAM1, MET32, CTA1, YDR262W, DIN7, AKR1, HEL2, CCC2, YDR271C, GLO2, INM2, NSE3, YDR290W, HDA2, CFT1, GPI11,
HNT2, SUM1, HIM1, SWA2, DAD4, UTP4, YCG1, YSP2, UBX5, MSN5, MRPS28, YDR340W, HXT7, HXT6, SVF1, TRP4, EAF1, BCP1, ESF1, KEI1, YPR1, XRS2, CTS2, PHO92, ARH1,
ARO10, YRA1, COI1, EFT2, CIN10, SAC7, UBA2, IAT4, SPT3, RPT3, YDR396W, HPT1, URH1, YDR401W, RPB7, PDR15, ADE8, SIZ1, YDR417C, ARO80, CAD1, BNA7, TIF35, CYM1, NPL3,
THI74, LRS4, SSN2, YDR444W, ECM11, RPS17B, ADA2, PPN1, TSA2, GUK1, YDR455C, SPP41, RMT2, TLG1, SNF1, PHO8, VPS52, VPS72, MZM1, VPS3, ITR1, LCD1, SAM2, SPG3, SDH7,
SLF1, EMI2, YDR521W, RBA50, HLR1, QCR7, KRE28, YDR535C, STL1, PAD1, FDC1, PAU10, YDR544C, YRF1-1, YEL075W-A, YEL073C, YEL068C, SIT1, PRB1, AFG1, IES6, GDA1, YEF1, UTR2, CYC7,
ANP1, SPF1, ECM10, BUD16, YEL025C, GEA2, URA3, EAF5, PMP2, GTT3, NPP2, GLC3, GCN4, WBP1, IRC22, MNN1, NUG1, PAC2, SEC3, YER010C, TIR1, PRP22, BUD25, BIM1, AFG3,
SPC25, SBH2, GCD11, CHO1, SMB1, YPT31, ZRG8, ARB1, PHM8, KRE29, YEN1, MXR1, MEI4, ACA1, SAP1, CAJ1, TPA1, JHD1, PIC2, RPL34A, HMF1, PCL6, THO1, VHR2, ICL1,
RRT13, RGI1, MOT2, ARG56, VTC1, YOS1, GET2, LDM1, DOT6, PTC2, TSC11, AIM11, PUP3, SHC1, YER097W, UBP9, PRS2, SSA4, NUP157, SPR6, RPL23B, SHO1, AVT6, YER119C-A, SCS2,
RSP5, NSA2, YER135C, YER137C, YER138W-A, RTR1, MAG1, DDI1, LSM5, SCC4, YER152C, PET122, BEM2, GCG1, CHD1, BCK2, TMT1, ECM32, DMC1, FMP10, PUG1, YER188W, YFL066C, DDI3, AAD16,
AQY3, DAK2, YFL051C, FMP32, OTU1, LAM5, TUB2, RIM15, YFL032W, CAF16, STE2, EPL1, FRS2, YFL019C, YFL015C, HSP12, AUA1, MSH4, DEG1, LOC1, YPI1, RPN11, DCV1, YFR012W-A, CMK1,
YFR018C, ECO1, CDC14, RPL29, PHO4, YFR035C, CDC26, RSC8, MRX20, RMD8, RET2, RPN12, HXK1, YFR054C, IRC7, COS12, YGL262W, YGL260W, MNT2, ZRT1, RTG2, RMR1, ZIP2, RAI1, DOC1,
YGL239C, HAP2, MTO1, ADE57, SEC15, TAN1, EMC4, YGL230C, OST5, VRG4, EDC1, NIF3, BOL2, YGL217C, YGL214W, NCS6, YPT32, MIG2, SIP2, CHC1, YGL204C, ARO8, EMP24, DSD1, GCN1,
CDC55, RPS26A, YGL188C, COX4, TPN1, YGL185C, YGL182C, MPT5, XRN1, CUP2, YGL165C, RAD54, SUT1, YGL159W, RCK1, ARI1, AMS1, PEX14, YGL152C, INO80, ARO2, RPL9A, RRT6, HUL5, YGL140C,
FLC3, YGL138C, ITC1, SNT2, RSM23, CWC23, RPS2, NAB2, GPG1, PRP43, YGL118C, YGL108C, RMD9, SEH1, USE1, TOS8, PAN2, NUP145, YGL088W, MMS2, MIY3, YGL081W, KXD1, HNM1, RPL7A,
YGL074C, AFT1, RPB9, ALG2, GEP7, ERV14, YGL052W, MST27, TYW3, RIM8, RNA15, DST1, YGL041C, HEM2, YGL039W, PNC1, VIR1, HOP2, CGR1, SCW11, CWH41, ALK1, GET1, CKB1, ATE1,
PDR1, ERG4, PMC1, COG7, RPN14, CDH1, ERP6, CUL3, TFG2, PRP18, ECT1, SEC9, SNU71, MSB2, EAT1, YGR025W, YGR026W, RPS25A, MSP1, IMO32, TIM21, RPL26B, ACB1, ORM1, MTE1,
UFD1, YGR051C, MCO32, PEF1, SPR3, ADE6, SPT4, YGR064W, VHT1, GID10, PRP38, PEX8, PAC10, YGR079W, SLX9, TOM20, GCD2, RPL11B, PIL1, PDC6, NNF2, DBF2, VAS1, RRP46, PCP1,
VOA1, YGR107W, YGR111W, DAM1, YGR117C, MEP1, VSB1, YGR127W, UTP8, SYF2, YGR130C, FHN1, CAF130, LSB1, CBF2, VPS62, BTN2, SKN1, THI4, ENP2, NAT2, RPL24B, CCM1, RSR1, GTO1,
PTI1, NSR1, RTS3, TIF4631, CLC1, PUS6, PSD2, MSM1, CBP4, YGR176W, YGR182C, QCR9, HGH1, PDX1, FYV8, PMT6, YGR201C, YCH1, MVB12, SER2, TRX2, YGR210C, ZPR1, SLI1, RTA1,
GPI1, CCH1, CRM1, YGR219W, SMI1, PHO81, SPG1, YGR237C, YAP1802, YGR242W, MPC3, LSC2, RIE1, NOP19, GCN5, COQ6, GND2, APL6, BUD32, MES1, YGR265W, YGR266W, YGR273C, CWC22, SCW4,
YOR1, BGL2, ERV29, ZUO1, BIO2, IMA1, YGR290W, PAU12, COS6, YRF1-3, PAU13, DFP4, ECM34, ARN1, CBP2, MUP3, VMR1, SBP1, GUT1, GOS1, ECM29, OCA5, YHL026C, RIM4, NPR3,
SPO11, MCO14, YHL017W, DUR3, PRS3, ETP1, YHL008C, STE20, SHU1, MRP4, RPL14B, OSH7, LEU5, STP2, ERG11, SOD2, TDA3, RPL27A, ARD1, YSC84, YSC83, ARG4, MAS2, SLT2, RRM3,
PIH1, BRL1, PUT2, BCD1, DOG1, DDE1, INM1, YHK8, SMF2, CIC1, YHR054C, VMA22, TRM5, PCL5, OSH3, IRE1, LRP1, KSP1, SAM35, IPI1, RTC3, RPF1, GAR1, MSR1, TRA1,
KIC1, YPT35, ERP5, UBA4, APE4, ORC6, MSH1, ANS1, FUR1, ARP1, YHR130C, IGO2, SPL2, ARO9, YHR138C, SPS100, DCD1, IMP3, SKG6, MTC6, SPO16, RTT107, LAM1, LIN1, REC104,
KEL1, PEX18, MPC2, THP2, MTG2, DBP8, NMD3, ATG7, SPC97, CTR2, STB5, SVP26, GND1, SSP1, PFS1, CTF8, LNP1, MDM31, UTP9, RIX1, AIM18, AIM46, PPX1, SMN1, MNL1,
BAT1, FLO5, YHR212C, YHR214W, YHR214W-A, PHO12, YHR219W, PAU14, CSS1, YIL168W, SDL1, SOA1, SMU2, POT1, BNR1, COA1, GUT2, RRD1, ESL1, MLP2, RPL40A, SLN1, ATG32, PAN6, NDC80,
YIL141W, REV7, RRT14, KGD1, AYR1, QDR2, QDR1, HIS5, HPM1, SEC24, YIL108W, PFK26, MOB1, SHQ1, YIL102C, XBP1, SGA1, FMC1, BMT5, LYS12, KTR7, SDS3, SER33, SPO22, HOP1,
PCI8, MAM33, RPS24B, SEC6, YIL067C, RNR3, ARC15, YIL059C, VHR1, YIL055C, YIL054W, MMF1, PCL7, NEO1, SYG1, AGE2, CBR1, APQ12, PRM2, CST6, ULP2, EMA17, ATG45, RPB3, RPL2B,
BAR1, MNT3, PDR11, FAA3, URM1, EPS1, BET1, INP51, YIL001W, MPH1, AIM21, EGH1, GAT4, VLD1, RPR2, YIR016W, MET28, FLO11, YIR020C, SEC11, DAL81, INA22, MND2, DAL1, DAL4,
DAL7, DAL3, MGA2, YPS6, PAU15, YIR042C, PAU1, HXT9, IMA5, HXT8, YJL213W, OPT1, PEX2, RCY1, MBB1, YJL195C, CDC6, RPS22A, RPL39, MNN5, ATG27, RPL17B, YJL175W, TOH1, SET2,
HAL5, YJL163C, HSP150, FAR1, YJL156W-A, SSY5, VPS35, INO1, RPA34, IDS2, TIM17, YAK1, YUR1, TIF2, GLG2, LCB3, MRS3, YJL132W, PBS2, NIT2, YJL120W, YJL119C, PHO86, NCA3, ASF1,
CCT7, UTP10, YJL107C, IME2, GSM1, CHS6, PET130, YJL022W, BBC1, TPH3, YJL015C, CCT3, RPC17, NOP9, YJL009W, CCT8, YJL007C, CTK2, SYS1, AVT1, MPP10, MRX12, SAG1, SUI2, SPC1,
CAL4, GPI14, REC107, BNA1, GEA1, RAV1, PET191, VPS55, SSC1, TAH11, ISY1, RAD7, KCH1, CDC8, APS2, NTA1, RPA12, RFC2, LIA1, OPI3, HOC1, CDC11, TMH11, STE18, BIR1,
FIP1, RPL43B, YJR096W, AIM25, SOD1, ECM27, CPA2, RSM7, STE24, DMO1, IBA57, YJR124C, ENT3, VPS70, EFM3, STR2, MNS1, NMD5, MCM22, TIM8, MET5, HIR3, PMT4, MGM101, RPS4A,
YJR146W, HMS2, BAT2, DAL5, THI11, SOR1, COS5, PAU16, YKL222C, FRE2, DOA1, UBA1, CBT1, ADD66, MNN4, PTK1, YKT6, MIA40, ACP1, PXA2, MTR2, SPE1, YKL177W, LST4, ZRT3,
TPO5, SNU114, EBP2, TPK3, YKL165C-A, PIR3, KDX1, SRP102, NNR2, YKL147C, RPC25, LTV1, TGL1, CTK1, CMC1, YKL136W, APL2, RMA1, YKL131W, YPK1, YKL123W, SRP21, DGR2, VPH2, PRR1,
ABF1, YKL111C, HAP4, SLD2, AAT1, SEG2, YPF1, YJU2, YJU3, BUD2, YKL091C, MIF2, SRX1, HOT13, RRP14, TEF4, VMA5, DHR2, AAN1, MUD2, OSI1, NUP100, NUP120, TMA19, DEF1,
PTM1, RGT1, AIM26, YKL030W, TCD2, PAN3, CDC16, SPT23, RAM2, ATP7, SFT1, PAP1, ECM9, YKR005C, MRPL13, TOF2, YKR012C, PRY2, MIC60, HEL1, YKR018C, VPS51, ALY1, RPC37, SPO14,
GAP1, YKR040C, SHB17, PLN1, HFL1, DYN1, TRM2, RPS21A, GLG1, UTP30, PAM17, CCP1, BET3, DRE2, YKR073C, AIM29, ECM4, MSA2, TRZ1, MTD1, PXL1, SRL3, PCK1, BAS1, SKG1,
SIR1, YLL067C, YLL066C, PAU18, GTT2, HSU1, YLL054C, YLL053C, AQY2, FRE6, RPL8B, VPS13, YLL037W, GRC3, YLL032C, RRT7, FRA1, HSP104, POM33, SPA2, YLL020C, KNS1, BPT1, EMC6, PUF3,
PSR1, SFI1, RTT109, DNM1, NOC3, CMS1, SSL1, NSE1, PAM18, RLP24, YLR012C, YEH2, UBR2, RPL15A, RAD5, YLR036C, PAU23, NFG1, RPS0B, MLO50, FCF2, NRS1, OSW2, MNL2, SHM2,
REX2, BMT6, PER33, SND2, SPC3, PET309, FYV7, RGR1, LAM6, RFU1, BUD20, YLR076C, FMP25, SIC1, EMP46, EMP70, SMC4, GAA1, GEP5, NYV1, GIS3, HRT3, APC9, CDC45, CCW12,
HOG1, CFT2, MSL5, TML25, SRN2, YLR122C, DCN1, DIP2, ZRT2, ACE2, USB1, TIS11, RKM5, PUT1, RMP1, YLR149C-A, STM1, PCD1, YLR152C, ACS2, YLR161W, MAS1, SHH4, PUS5, SEC10,
UPS2, YLR169W, IDP2, YLR177W, TFS1, SAM1, SWI6, SKG3, ATG26, MMR1, HCR1, UPS1, YKE2, COQ9, YLR202C, HMX1, SEC13, CLB4, TUB4, FRE1, COA4, CCC1, UCC1, BNA5, YLR232W,
EST1, TOP3, YLR235C, THI7, FAR10, VPS34, CSC1, IRC20, RCK2, SSP120, SYM1, YLR252W, YLR255C, HAP1, YLR257W, GSY2, VPS63, RPS28B, NEJ1, YLR269C, YLR278C, RSO55, YLR282C, PUT7, ECI1,
RPS30A, SEC72, GSP1, ATP14, YLR297W, ECM38, EXG1, HRI1, MET17, STT4, ATG39, CDC3, TAD3, SFH1, VPS65, PEX30, NMA1, REC102, CHS5, RPS25B, YLR334C, YLR339C, RPP0, SPO77, GAS2,
YLR345W, CIS1, KAP95, YLR349W, LUG1, BUD8, TAL1, ATG33, ADE13, VPS38, YLR363W-A, GRX8, YLR365W, YLR366W, SSQ1, PSY3, SMC6, VAC14, RPS29A, STE23, ART10, ATP10, CST9, AFG2, SKI2,
BDF1, DUS3, YLR402W, GAG1, BLS1, CTR3, INA1, PUN1, YLR415C, VPS36, URA4, DCK1, TDA5, MAG2, CNA1, CAR2, RPS1A, ECM7, YLR444C, VMA6, FPR4, HMG2, PDP3, GAB1, YLR463C,
YLR464W, YML133C, COS3, YML131W, ERO1, COX14, MSC1, ERG13, NDI1, YML116W-A, ATR1, URA5, NUP188, TSL1, UTP14, UFO1, ALO1, YML084W, YML083C, YML082W, TDA9, CPR3, WAR1, HMG1, RPL6A,
DAK1, ERV41, ORC1, TEM1, MFT1, SML1, GAL80, YML047W-A, RRN11, RAD52, RPS18B, PPZ1, TRM9, ERV25, RAD33, YML009W-B, MIN4, GIS4, YML003W, VRL1, CDC5, AIM34, PLB2, ANY1, HXT2,
BUD22, SOK2, MSS1, HOF1, ARP9, MIH1, SUB1, ARA2, IOC4, ERB1, YMR052C-A, STB2, AAC1, SAM37, RNA14, RIM9, KAR5, YMR075C-A, NAM7, VBA1, YTA12, YMR090W, NPL6, UTP15, CTF13,
SNZ1, ATP25, YMR099C, SRT1, LAF1, YMR103C, SPG4, ILV2, YMR114C, ASI1, YMR119W-A, NCW1, ECM16, RRB1, JLP2, REC114, FDO1, TIF34, LDO16, NUP53, YMR155W, ATG16, INP2, MME1, CEP3,
EAR1, YMR173W-A, SIP18, ECM5, MMT1, CTL1, GCV2, GYL1, RPL36A, YMR196W, VTI1, TOM40, INP1, YMR206W, MGL2, CEF1, SCJ1, GAS3, SKY1, TRS130, ESC1, FMP42, MRPL44, TAF7, MTF1,
RPS10B, BCH1, YHM2, RPL20A, FAA4, RKR1, GTO3, HOR7, MLO1, YMR254C, GFD1, COX7, ROY1, TPS3, YMR262W, PPA2, URA10, DSK2, PRM15, ATR2, GPI12, AEP2, YKU70, HAS1, GOT1,
JNM1, YMR294W-A, LCB1, PRC1, LIP1, ADE4, UBP15, YMR304C-A, GAS1, GLC8, YMR316C-B, YMR317W, ADH6, ERR3, YNL338W, SNO2, AAD14, PEX6, MDJ2, PFA3, LEM3, KRE1, PFS2, ATP11, EMW1,
ZIM17, KRI1, MCK1, YPT11, RPS19B, TRF5, CLA4, MON2, RIM21, PUS4, CAF40, WSC2, ERG24, PRM1, MET2, YNL276C, BNI1, BSC4, YNL266W, YIF1, ATX1, DSL1, FOL1, GIS2, MRPL17,
CRS1, CWC25, SUI1, SLA2, ATG2, ZWF1, LAP3, YNL235C, BNI4, CSL4, ELA1, YNL228W, ATG4, POP1, MGS1, PPN2, PEX17, RRG9, RTT106, SPS19, NNR1, GCR2, YNL198C, WHI3, YNL195C,
YNL194C, YNL193W, DUG3, YNL190W, SRP1, SWT21, UBP10, NPR1, MDG1, APC1, BNI5, IGO1, CUZ1, GIM3, RPC31, YNL150W, PGA2, YNL143C, TOM22, NRK1, TEP1, MRP35, TOM70, NCS2, DCP2,
CYB5, NOP15, POL1, AVT4, YNL095C, TCB2, SAL1, SWS2, TPM1, LAT1, MTQ1, GCD10, YNL058C, YNL057W, OCA2, SLM2, YNL046W, COG6, BDP1, IDH1, NCE103, YNL028W, SAM50, FAP1, HDA1,
ARK1, YNL018C, PBI2, YNL011C, PYP1, RLP7, DOM34, CIT1, RPC34, ATG3, CSE2, PRP2, URK1, PHO91, YNR014W, SMM1, TIM23, RCF2, ARE2, MRPL50, CPR8, SSK2, PPG1, ABZ1, SOL1,
RSM19, ZRG17, COQ2, TRM112, FPK1, POP2, BIO5, MNT4, FRE4, PUL3, YNR066C, YNR068C, PDR18, MAN2, PAU6, BDS1, PAU20, YOL160W, ENB1, IMA2, HPF1, YOL153C, DCP1, PSF3, CTR9,
ARG8, CDC33, RTC1, PFK27, MDH2, TRM11, HRP1, SMF1, RPS19A, RPL18A, PAP2, PTH4, SKM1, YOL106W, NDJ1, ITR2, TPT1, IZH4, PKH2, TRM10, SPO21, MSH2, ATG34, IRA2, REX4,
ATP19, DSC2, SDH5, INP54, MET22, PRS5, ARG1, PSH1, SPE2, GAL11, GSH2, YOL046C, PSK2, NTG2, NGL1, NOP12, RPP2A, PRE6, YOL037C, MDM38, LAG2, YOL024W, IFM1, TSR4, DIS3,
TOS7, ESC8, CMK2, IRC10, YOL014W, PLB3, RCL1, MDM12, CSI2, TOP1, IZH2, PHO80, UTP23, DNL4, TSR3, YOR008W-B, YOR012W, ERP4, PET127, HSP10, STI1, YOR029W, EXO1, AKR2, PEP12,
GLO4, RAT1, VHS3, NOB1, SLD7, CKA2, CYT1, VPS5, GYP1, YOR072W, SKI7, BUD21, DIA2, TGL5, YOR082C, OST3, ARF3, RPS7A, NUP1, PIN2, LEU9, TFC7, YOR111W, CEX1, AZF1,
CIM1, TRS33, RPT5, RTC5, GCY1, YOR121C, UBP2, ADE2, AFI1, EFT1, BAG7, IRC14, IDH2, SIA1, YOR139C, ELG1, PNO1, MDM32, SPP2, ATG40, PDR5, SLP1, ISN1, DDP1, SEY1,
YOR169C, YOR170W, LCB4, YRM1, MED4, HEM15, LAS17, GSP2, TUF1, MSB1, SPR1, ULS1, PEX27, TOA1, BFR1, YOR200W, YOR203W, GEP3, NOC2, NPT1, MGM1, RUD3, MCT1, RPB8, YOR225W,
HER1, WTM2, RPL33B, YOR238W, ENV9, SRL1, APC5, TUM1, TMA16, OSW1, GPN2, DSE3, RBL2, PNT1, PAC1, FSF1, TPO4, PLP2, YOR283W, RDL1, RDL2, YOR289W, YPK9, YOR292C, RPS10A,
RRS1, TIM18, MUM3, BUD7, YOR302W, CPA1, ISW2, BIL1, RRG7, COT1, LDB19, PRO2, FRT1, SCD5, KRE5, RPA43, RPA190, YOR342C, PUT4, CIN1, MNE1, MEK1, SOG2, MSC6, SCP1,
RAD17, MRS6, NDD1, NUD1, ALD4, GDH1, YOR376W, FRE5, YOR385W, PHR1, YOR387C, FDH1, YOR389W, HSP33, YOR392W, ERR1, YRF1-7, PAU22, HSP32, YPL278C, YPL277C, DIM1, YPL264C, YPL261C, CUB1,
CLN2, BBP1, HFI1, YAH1, GYP5, RBD2, YPL245W, HUT1, CIN2, RVB2, VMA11, SSO1, FAS2, YPL229W, CET1, NEW1, CHP1, FMP40, RPL1A, PCL8, BMS1, LEA1, RKM1, PGC1, TPK2,
AFT2, ETL1, RPL7B, APL5, NAB3, GUP2, YPL185W, MRN1, RTT10, PPQ1, CBC2, CUP9, SPT14, OYE3, DAP1, MRX4, ATG29, SET6, SVS1, CDC60, AIM44, TGS1, KIP2, PEP4, YPL150W,
PPT2, PXA1, NOP53, KES1, FRK1, SPP1, COX11, RPL5, SPC29, RNY1, VPS30, IDI1, YPL113C, CAR1, GDE1, CQD1, YPL108W, SYH1, ELP4, INA17, MGR2, PNG1, EEB1, SEC62, SSU1,
GLR1, RPS6A, YDC1, ELP3, SEC16, BRO1, RPS9A, YPL080C, RPL21B, YPL073C, HTC1, CWC27, SUR1, LCL1, KTR6, OAZ1, MNN9, DIG1, CAM1, VPS16, YPL044C, YPL039W, SRL4, SMA1, MET12,
RAD1, CTF19, SWI1, HST2, CIP1, MRPS16, RRP12, TAF3, RET3, TFC8, NCR1, LSP1, ULA1, HAT1, PDH1, AIM45, HAL1, SUT2, YPR015C, ATP20, EAF3, YPR027C, YOP1, APL4, NTO1,
GLN1, PUF2, YPR044C, MAK3, YPR053C, JID1, YPR064W, ROX1, UBA3, HOS1, SPE3, NOT5, LTP1, TKL1, YPR078C, TEF1, DIB1, SRP54, RDS3, SYT1, YPR096C, TMH18, YPR099C, SNT309, RPL11A,
FHL1, COG4, ISR1, RPN7, GLD1, DBF20, PIS1, RGC1, YPR123C, CTR1, YPR126C, SCD6, YPR130C, NAT3, SPN1, TOM5, RRP9, LOA1, RRP15, NOC4, NCE102, TDA6, SGV1, ORC4, RHO1,
JIP5, BSP1, YPR172W, VPS4, YPR177C, PRP4, AOS1, SEC23, ATG13, SKI3, RPC82, QCR2, AQY1, HPA2, OPT2, YPR195C, SGE1, ARR1, ARR3, YPR202W, Q0032, AI1, AI3, AI4, ATP8,
COB, BI2, BI3, BI4, OLI1, Q0142, Q0182, COX3, BDH1, ECM1, CNE1, GPB2, ACS1, FLC2, OAF1, SPC72, BOL3, YAL045C, BOL1, YAL042C-A, RBG1, FUN12, YAL034C-B, MTW1, GIP4,
FRT2, MAK16, LTE1, FUN26, LDS1, DEP1, MDM10, ERP2, YAL004W, TFC3, NUP60, RFA1, SEN34, BUD14, DFP1, KTD1, DFP2, YAR030C, PRM9, SWH1, YAR060C, YAR061W, YAR062W, YAR070C, IMD1,
YAR075W, YBL109W, PAU9, YBL108W, YBL107W-A, SEA4, ECM21, BNA4, YBL094C, ROX3, RPL23A, BOI1, CDC27, ALG3, YBL081W, PET112, NUP170, ATG8, SSA3, AAR2, YBL071C, AST1, SEF1, YBL065W, PRX1,
YBL062W, YEL1, IAI11, PTH2, PTC3, TOD6, SAS3, SEC17, PSY4, ERD2, URA7, MRPL16, APL3, POL12, HEK2, YBL029C-A, YBL029W, RPL19B, LSM2, NCL1, APN2, PEP1, RRN6, ALK2, ECM15,
NTH2, HHF1, HHT1, YBR012C, YBR013C, GRX7, KAP104, GAL7, GAL1, SCO2, YBR027C, YBR032W, PDX3, FMP23, REG2, YBR051W, YBR053C, YRO2, MRX18, AKL1, ORC2, YBR062C, CNM1, YBR064W, ECM2,
TIP1, ALG14, HSP26, SLM4, ECM33, SEC18, TEC1, MIS1, RPL19A, IST2, POL30, GWT1, DPB11, YJL086C, EXO70, ALY2, SCP160, PRY3, NET1, APQ13, SMC3, YJL067W, LAS21, ZAP1, TIM54,
YJL052C-A, CHM7, RTT101, AIM22, SDH9, GYP6, YLL017W, YBR219C, YCL019W, YBL005W-B, YDR098C-A, YDR170W-A, CSH1, YDR261C-C, YDR365W-B, YEL076C, YER137C-A, YGR038C-A, YGR038C-B, YGR161C-C, YHL009W-A, YIL080W, YIL082W-A, YJR028W, LYS21,
YLR035C-A, YLR157C-A, YLR227W-B, YLR256W-A, YML039W, YMR045C, YNL284C-B, YOL103W-A, MIP6, YOR343W-B, YOR343W-A, YPL257W-A, YPL257W-B, YPR137C-B, YPR158C-C, YBR012W-A, YBL101W-A, AAP1, YCL020W, YGR161W-B, YHR214C-B, YJR029W, YMR046C, YMR051C, YCL022C,
YIL082W, YLR434C

Microarray analysis - wt vs TF mutant (indirect evidence; Salin 2008, PMID 18627600). Strain BY4742. Condition: YPD. Genes positively regulated (312):
SIF2, MUD1, CBP6, IFA38, TOS1, SSE2, EHT1, YBR206W, ROT2, ARO4, MRPL37, MRPL27, APE3, COS2, CHA1, AGP1, NPP1, RIM1, IMG1, HCM1, SED4, OST4, ERP3, YDL012C, CPR1,
NBP2, CWC15, SEC5, STB3, SDH4, UPS3, CBS2, YDR222W, IVY1, YDR239C, YDR249C, BTT1, EXG2, MTH1, PIB1, OMS1, YFT2, SWR1, MUS81, STE14, YDR415C, SIP1, YHP1, UGO1, DIG2,
PKH1, SEC20, RPL37B, GMC1, GRH1, HPA3, AVT2, HYP2, VMA3, SNU13, TIM9, GAL83, SAH1, GPP2, MET6, SWI4, YER134C, COX15, FTR1, SPI1, PDA1, YFL065C, YFH7, OSW7, HXK2,
BRR6, COX13, TOS3, NUP49, SEC27, SOH1, SNF4, GUP1, MNP1, VMA7, RME1, LST7, SMD1, PEX4, TPO2, CYS4, CHO2, ERG1, CRH1, YPP1, CIR1, RPS0A, RSM27, PET54, PHB2,
YHB1, MAL13, YHL042W, OPI1, APM2, RPS20, YAP3, LAG1, QCR10, VMA16, RRF1, COX6, FYV4, YHR078W, NSG1, DSE2, MRPL6, YAP1801, RGD3, KOG1, SUC2, AXL2, TMA108, CSM2, MET18,
NUP159, YIL089W, CAB2, DFG10, GVP36, EMC5, YIL014C-A, DOT5, YIR044C, MPS3, CYR1, EMC3, RCN1, SDH3, YKL106C-A, CWP2, LHS1, TOA2, VPS1, GMH1, RHO4, MRPL20, YBT1, ORC3, COX12,
YLR041W, EMA19, BOS1, ARP6, LCL2, YLR112W, YPS1, YLR123C, YLR125W, PEP3, TAG1, PEX13, QRI5, PNP1, PIG1, CTS1, COQ11, EST2, MMS22, RPL38, YLR326W, MID2, FKS1, NMD4, RPS22B,
MDM30, VID22, COX8, SFP1, SPP382, DIF1, FMP27, PHO84, VAN1, CUE4, GIM5, AIM33, ATP18, YML057C-A, SPC2, SRC1, USA1, OST6, MRPL39, TRM12, PLB1, YMR013W-A, MRPL3, CSM3, AEP1,
VPS20, ADH3, DPI35, ERG29, SCW10, COS1, RPL18B, MID1, MPA43, KEX2, YNL234W, CNM67, IES2, VID27, MKT1, NRM1, YNR021W, ARC35, MRX15, PET494, YNR048W, CSS3, FRE7, RIB4, BSC6,
SHR5, YOL107W, YPQ1, HAL9, MDM20, YOL075C, THP1, NBA1, YOL057W, GAS5, MIM1, PFA4, RTS1, SHE4, RSB1, SGO1, LPX1, ECM3, VAM3, SMP3, PET123, GET4, ALE1, SER1, MCP1,
DGA1, SEC63, TRE2, GCD1, HRK1, VPH1, DGK1, YOR318C, HSH49, PMT3, UBC11, PYK2, FEX2, PBI1, ACM1, FUM1, RTC6, MRPL40, MEX67, RPL33A, HOS3, PEX25, DPC25, MSD1, ATP4,
BTS1, ELC1, VTC3, TIF6, ERV2, MSF1, NHP6A, TFB4, YPR071W, NVJ2, CLB5, YPR148C, TPO3, BET2, SMX3, GEM1, ERV46, DRS2, SPO7, SWD1, ADE1, CDC15, MST28, ATP1, RPL32,
SCS22, AVT5, PIN4, RFT1, SLA1, PDR3, CPP1, UBP14, SPT7, TDH1, ECM19, YDR034C-D

Microarray analysis - wt vs TF mutant (indirect evidence; Salin 2008, PMID 18627600). Strain BY4742. Condition: YPD+1mM selenite 40 min. Genes negatively regulated (430):
SIF2, YMC2, TEF2, GRS1, TFC1, RIB7, TOS1, YSY6, TAF5, YBR206W, SLX1, ROT2, RRT2, ARO4, MRPL37, PAF1, VAC17, RRP7, RNQ1, SGF29, YCR013C, NPP1, IMG1, SED4, IMG2,
TUP1, FIG2, YDL240C-A, GCS1, RPL41B, UBP1, YDL114W-A, SLM3, CDC7, YDL012C, NHP10, NBP2, CWC15, SEC7, NGG1, SAS4, RVB1, UME6, YDR222W, IVY1, HEM1, YDR239C, BTT1, EXG2, DON1,
TLD1, ZIP1, SRB7, RAD34, OMS1, IRC3, SWR1, FCF1, SPC110, TFC6, RPP2B, ATO3, MUS81, UTP5, TRS120, SIP1, HEH2, TFB3, SDC1, DIG2, PAC11, PKH1, GNP1, SMT3, GRH1,
SPS1, YEL074W, AVT2, VMA8, SNU13, TIM9, GIM4, PMI40, MIG3, SAH1, RPS24A, MRX1, UTP7, FLO8, LSM4, TMN3, SAK1, COM2, PMD1, UBP5, FTR1, SPT15, UBP3, YFL065C, MIL1,
CAK1, SMC1, IOC3, RRT5, OSW7, CNN1, HFM1, RTF1, TAD1, KIP3, SPT16, NUP49, SUA5, CDC43, ROG1, SEC27, CDC20, ARC1, DBP3, DUO1, RAD6, PIB2, EFM5, SWC4, RSC1,
UPF3, RPS23A, ASN2, PEX4, YGR153W, CHO2, MTR3, TRS65, CRH1, SKI6, ADE3, CIR1, RSM27, PHB2, YHB1, PEX21, SDA1, FOL2, RTT102, CAB4, YHL042W, EFM1, OPI1, APM2, GPA1,
THR1, VMA16, VMA10, NCP1, CUP1-2, MED6, RRP4, CDC12, SET1, LSM12, WSS1, YCK1, CDC23, OYE2, RGD3, EGD2, AXL2, TPM2, TMA108, FKH1, RHO3, NUP159, HOS4, RPL34B, MET30,
PIG2, GVP36, NOT3, CKA1, EMC5, TIM44, SNL1, YIL014C-A, PAN1, SQT1, DAL2, TRK1, MPS3, SAC1, EMC3, RPL17A, ELF1, RCN1, RSM22, LHS1, MFI2, BCH2, MRPL20, PRP16, PTR2,
RPL40B, YBT1, FPS1, SOF1, THI73, IRC25, SDO1, YLR041W, BOS1, CSF1, LCL2, AVL9, PDC5, SLX4, SLS1, RPL37A, PEX13, QRI5, PNP1, CDC123, BUR2, MAP1, CDD1, RED1, MCM5,
SMD2, DBP9, YSH1, EST2, CWC24, RPL38, MID2, SGD1, VRP1, RPL26A, SEC61, CSR1, IKI3, UTP21, YLR419W, RPN13, SPP382, ATG23, DIF1, MRPL4, RPL6B, LEU3, FMP27, NBP1, YLR462W,
NAB6, VAN1, TAF8, CUE4, VPS9, COG8, RPS1B, PIF1, YML057C-A, IMD4, SPC2, PRP39, YML034C-A, NSE5, OST6, MRPL39, YMR046W-A, CSM3, SOV1, AVO2, PDS5, VPS20, CTF18, YKU80, MYO5,
RPL15B, ERG29, SCW10, STB1, YNL303W, MRX6, PCL1, CUS2, POP3, CAF120, SEC2, KEX2, CNM67, ADE12, IES2, VID27, MRX7, SPS18, PBR1, RPS3, YNL162W-A, SRV2, YNR021W, BUD17, ZNG1,
MRX15, YNR048W, BRE5, BIO4, FRE7, BSC6, MED7, RPL25, MDY2, SHR5, WRS1, YPQ1, ADH1, AVO1, MDM20, YOL075C, NBA1, HST1, RTG1, RIB2, YOL057W, RPS15, SIN3, RRP6, TIR4,
RTS1, BUB3, RSB1, RPL3, CDC21, LPX1, VPS21, TMA46, VPS17, SFL1, SMP3, PET123, ALE1, LIP5, DED1, RPB10, RFC1, MGE1, SSP2, SEC63, TRE2, GCD1, HRK1, UAF30, YOR300W,
SNU66, PMT3, MYO2, VMA4, ALA1, TEA1, UBC11, HAP5, VTS1, PRT1, FRE3, MDL2, APM1, THI21, YAR1, NSL1, SRP72, IPL1, HRR25, NIP100, MRPL40, PRP46, ODC1, SSE1, ELC1,
NOP4, MET31, CHL1, SRO7, ERV2, TIF5, NHP6A, BRR1, YMC1, ARO7, GRS2, ASA1, SUA7, RPC40, MRI1, CTF4, YPR148C, MMS1, GDH3, ERV46, CDC24, CYC3, POP5, DRS2, ATS1,
SPO7, YBL113C, YBL112C, MAP2, YBL083C, ILS1, YBL070C, SKT5, YBL055C, SHE1, MCM2, RFT1, SLA1, LDB7, HMT1, MUM2, SPT7, YDR034C-D, YDR098C-B, YDR210C-C, YDR210W-A, IMP21, YEL076C-A, TAR1, YNL054W-A,
YOR192C-A, YPR158W-A, YDR210W-B, YDR261W-B, YFL002W-B

Microarray analysis - wt vs TF mutant (indirect evidence; Salin 2008, PMID 18627600). Strain BY4742. Condition: YPD+1mM selenite 80 min. Genes negatively regulated (431):
SIF2, YMC2, TEF2, GRS1, TFC1, RIB7, IFA38, TOS1, YSY6, TAF5, YBR206W, SLX1, ROT2, ARO4, MRPL37, PAF1, CHA1, VAC17, SGF29, DFP3, NPP1, RIM1, SED4, IMG2, TUP1,
OCA4, SOR2, YDL172C, RPL41B, UBP1, SUB2, SLM3, CDC7, YDL012C, STE5, NBP2, CWC15, NGG1, SAS4, YDR187C, RVB1, UME6, YDR222W, ADK1, IVY1, YDR239C, BTT1, EXG2, DON1, ZIP1,
SRB7, SSF2, RAD34, OMS1, IRC3, SWR1, FCF1, SPC110, YDR360W, TFC6, RPP2B, MUS81, UTP5, TRS120, STE14, SYF1, SIP1, YHP1, TFB3, SDC1, DIG2, PAC11, SEC20, RPL37B, SMT3,
GRH1, YDR543C, AVT2, SDD1, VMA8, YEL023C, TIM9, GIM4, YND1, MIG3, RPS24A, UTP7, FLO8, LSM4, TMN3, SAK1, COM2, UBP5, FTR1, SPT15, UBP3, FAU1, YER187W, YFL065C, AAD6,
YFL040W, MIL1, HXT10, SMC1, IOC3, OSW7, CNN1, HXK2, HFM1, RTF1, TAD1, KIP3, VAM7, SPT16, YGL199C, NUP49, SUA5, CDC43, MRF1, SEC27, CDC20, ARC1, GUP1, DBP3, MNP1,
DUO1, RAD6, PIB2, EFM5, SWC4, YGR018C, RSC1, UPF3, RPS23A, YGR153W, CYS4, CHO2, CRH1, SKI6, ADE3, CIR1, RPS0A, RSM27, PET54, PHB2, YHB1, PEX21, YGR259C, FOL2, RTT102,
CAB4, YHL042W, EFM1, RPL8A, OPI1, APM2, RPS20, GPA1, THR1, NCP1, CUP1-2, MED6, FYV4, RRP4, CDC12, SET1, YHR131C, NSG1, YAP1801, CDC23, OYE2, RGD3, MCM10, RHO3, NUP159,
POR2, RPL34B, MET30, PIG2, NOT3, CKA1, EMC5, TIM44, SNL1, PAN1, SQT1, DAL2, SFH5, MPS3, TMA22, MDE1, EMC3, EAP1, RPL17A, NNK1, ELF1, RCN1, RSM22, YKL106C-A, HSL1,
